Data on one enzyme class from the literature (BRENDA) (part 1 of 17)
Reaction: Hydrolysis of four peptide bonds in the viral precursor polyprotein, commonly with Asp or Glu in the P6 position, Cys or Thr in P1 and Ser or Ala in P1'

Enzyme: EC 3.4.21.98: hepacivirin.
Class: Hydrolases > Acting on peptide bonds (peptidases) > Serine endopeptidases
Synonyms: Cpro-2, Cpro-2 proteinase, Den2 protease, HCV NS3, HCV NS3 protease, HCV NS3/4A, Hepacivirin, hepatitis C virus NS3 serine protease, non-structural 3 protein, nonstructural 3 protease, nonstructural protein 3, NS2/3 protease, NS2B-NS3 proteinase, NS2B/NS3 protease, NS3, NS3 protease, NS3 proteinase, NS3 serine protease, NS3 serine proteinase, NS3-4A, NS3-4A protease, NS3-4A serine protease, NS3-4A serine protease complex, NS3-4A serine proteinase, NS3-NS4A protease, NS3-protease, NS3-SP, NS3/4a, NS3/4A protease, NS3/4A serine protease, NS5A-5B protease, P70, polyprotein-processing proteinase NS3, proteinase NS3, proteinase, polyprotein-processing, NS3, sc-protease, serine protease NS3, serine proteinase NS3
Protein in Hepacivirus C: studied in [Kim 1996, Love 1996, Sardana 1999, Cicero 1999, Bianchi 1999, Llinas-Brunet 1998, Dimasi 1998, Taremi 1998, Steinkuhler 1998, G¦nther 1997, Markland 1997, Wilkinson 1997, Landro 1997, Steinkuhler 1996, Steink¦hler 1996, Mori 1996, DæSouza 1995, Liu 2004, Butkiewicz 2000, Hwang 2000, Kasai 2001, Ingallinella 2000, Narjes 2000, Koch 2001, Ingallinella 2002]; studied in [Liu 2003, Priestley 2002, Archer 2002, Mak 2001, Di Marco 2000, Richer 2004, Colarusso 2003, McCoy 2001, Poupart 2001, Slater 2003, Poliakov 2002, Casbarra 2002, Pacini 2004, Poliakov 2004, Johansson 2003, Venkatraman 2006, Bailey 2004, Llinas-Brunet 2004, Chen 2006a, Chen 2006b, Goudreau 2004, Li 2005, Soderholm 2006, Zuo 2007, Li 2007]; studied in [Chen 2008, De Francesco 2007, Konstantinidis 2007, Zhou 2008, Johansson 2006, Baeck 2007, Thorstensson 2007, Arasappan 2006, Venkatraman 2007, Johnson 2007, Zhou 2007, Poliakov 2007, Breiman 2006, Rosales-Leon 2007, Cheng 2006, Oliva 2007, Helbig 2008, Dansako 2009, Bogen 2008, Raboisson 2008, Avolio 2009, Rebsamen 2008, Mederacke 2009, El Hefnawi 2009, Lenz 2010]; studied in [Liverton 2010, Salloum 2010, Thibeault 2009, Lemm 2010, Martin 2011, Nilsson 2010, Clarke 2011, Bogen 2010, Abian 2010, Liu 2011, Geitmann 2011, Aparicio 2011, Romano 2011, Jiang 2013, Bondada 2013, Kirschberg 2014, Ding 2012, Morikawa 2014, Meeprasert 2014, Brenndoerfer 2014, Lan 2014, Abian 2013, Belfrage 2016, Taylor 2019, Wei 2018]; studied in [Dietz 2015]; P26663 [Wyss 2004, Rancourt 2004, Lin 2005]; genotype 1a, 1b, and 3a [Beyer 2001]; expression in human osteosarcoma cells [Hamill 2005]; P27958 [Tong 2006]; O92972 [Tedbury 2007]; A6N6Q4, A6N6T5 [Cubero 2008]; A8DX91, A8DXI7, A8DXT5, NS3 (B0L492), NS3 (B0L493), NS3 (B0L494), NS3 (B0L495), NS3 (B0L496), NS3 (B0L497), NS3 (Q8JRC7) [Franco 2008]; genotypes 1b [Lin 2009]; type 1b [Wang 2010]; genotypes 1a, 1b, and 3a [Peres-da-Silva 2010]; genotypes 1b, 2a, 4a, 5a, and 6a [Massariol 2010]; genotype 1b [McCauley 2010]; Q0ZNA6 [Parsy 2014, LaPlante 2014]; genotype 4a [Rimmert 2014]; HCV [Khanizadeh 2016]; six major HCV genotypes [Naeem 2017]

References:
[Kim 1996] Kim, J.L.; Morgenstern, K.A.; Lin, C.; Fox, T.; Dwyer, M.D.; Landro, J.A.; Chambers, S.P.; Markland, W.; Lepre, C.A.; OµMalley, E.T.; Harbeson, S.L.; Rice, C.M.; Murcko, M.A.; Caron, P.R.; Thomson, J.A. Crystal structure of the hepatitis C virus NS3 protease domain complexed with a synthetic NS4A cofactor peptide [published erratum appears in Cell 1997 Apr 4;89(1):159 (1996), Cell, 87, 343-355.
[Love 1996] Love, R.A.; Parge, H.E.; Wickersham, J.A.; Hostomsky, Z.; Habuka, N.; Moomaw, E.W.; Adachi, T.; Hostomska, Z. The crystal structure of hepatitis C virus NS3 proteinase reveals a trypsin-like fold and a structural zinc binding site (1996), Cell, 87, 331-342.
[Sardana 1999] Sardana, V.V.; Blue, J.T.; Zugay-Murphy, J.; Sardana, M.K.; Kuo, L.C. An uniquely purified HCV NS3 protease and NS4A(21-34) peptide form a highly active serine protease complex in peptide hydrolysis (1999), Protein Expr. Purif., 16, 440-447.
[Cicero 1999] Cicero, D.O.; Barbato, G.; Koch, U.; Ingallinella, P.; Bianchi, E.; Nardi, M.C.; Steinkuhler, C.; Cortese, R.; Matassa, V.; de Francesco, R.; Pessi, A.; Bazzo, R. Structural characterization of the interactions of optimized product inhibitors with the N-terminal proteinase domain of the hepatitis C virus (HCV) NS3 protein by NMR and modelling studies (1999), J. Mol. Biol., 289, 385-396.
[Bianchi 1999] Bianchi, E.; Orru, S.; Dal Piaz F.; Ingenito, R.; Casbarra, A.; Biasiol, G.; Koch, U.; Pucci, P.; Pessi, A. Conformational changes in human hepatitis C virus NS3 protease upon binding of product-based inhibitors (1999), Biochemistry, 38, 13844-13852.
[Llinas-Brunet 1998] Llinas-Brunet, M.; Bailey, M.; Fazal, G.; Goulet, S.; Halmos, T.; Laplante, S.; Maurice, R.; Poirier, M.; Poupart, M.A.; Thibeault, D.; Wernic, D.; Lamarre, D. Peptide-based inhibitors of the hepatitis C virus serine protease (1998), Bioorg. Med. Chem. Lett., 8, 1713-1718.
[Dimasi 1998] Dimasi, N.; Pasquo, A.; Martin, F.; di Marco, S.; Steinkuhler, C.; Cortese, R.; Sollazzo, M. Engineering, characterization and phage display of hepatitis C virus NS3 protease and NS4A cofactor peptide as a single-chain protein (1998), Protein Eng., 11, 1257-1265.
[Taremi 1998] Taremi, S.S.; Beyer, B.; Maher, M.; Yao, N.; Prosise, W.; Weber, P.C.; Malcolm, B.A. Construction, expression, and characterization of a novel fully activated recombinant single-chain hepatitis C virus protease (1998), Protein Sci., 7, 2143-2149.
[Steinkuhler 1998] Steinkuhler, C.; Biasiol, G.; Brunetti, M.; Urbani, A.; Koch, U.; Cortese, R.; Pessi, A.; de Francesco, R. Product inhibition of the hepatitis C virus NS3 protease (1998), Biochemistry, 37, 8899-8905.
[G¦nther 1997] G¦nther, R.; Schmidt, W.E. [Clarifying the crystal structure of hepatitis C virus NS3/NS4A protease complex--basics for the development of specific HCV protease inhibitors? (1997), Z. Gastroenterol., 35, 1119-1121.
[Markland 1997] Markland, W.; Petrillo, R.A.; Fitzgibbon, M.; Fox, T.; McCarrick, R.; McQuaid, T.; Fulghum, J.R.; Chen, W.; Fleming, M.A.; Thomson, J.A.; Chambers, S.P. Purification and characterization of the NS3 serine protease domain of hepatitis C virus expressed in Saccharomyces cerevisiae (1997), J. Gen. Virol., 78, 39-43.
[Wilkinson 1997] Wilkinson, T.C.I.; Bunyard, P.R.; Quirk, K; Wilkinson, C.S. Characterisation of an HCV NS3/NS4A proteinase fusion protein expressed in E.coli using synthetic peptide substrates (1997), Biochem. Soc. Trans., 25, S624.
[Landro 1997] Landro, J.A.; Raybuck, S.A.; Luong, Y.P.C.; OæMalley, E.T.; Harbeson, S.L.; Morgenstern, K.A.; Rao, G.; Livingston, D.J. Mechanistic role of an NS4A peptide cofactor with the truncated NS3 protease of hepatitis C virus: elucidation of the NS4A stimulatory effect via kinetic analysis and inhibitor mapping (1997), Biochemistry, 36, 9340-9348.
[Steinkuhler 1996] Steinkuhler, C.; Urbani, A.; Tomei, L.; Biasiol., G.; Sardana, M.; Bianchi, E.; Pessi, A.; de Francesco, R. Activity of purified hepatitis C virus protease NS3 on peptide substrates (1996), J. Virol., 70, 6694-6700.
[Steink¦hler 1996] Steink¦hler, C.; Tomei, L.; de Francesco, R. In vitro activity of hepatitis C virus protease NS3 purified from recombinant Baculovirus-infected Sf9 cells (1996), J. Biol. Chem., 271, 6367-6373.
[Mori 1996] Mori, A.; Yamada, K.; Kimura, J.; Koide, J.; Yuasa, S.; Yamada, E.; Miyamura, T. Enzymatic characterization of purified NS3 serine proteinase of hepatitis C virus expressed in Escherichia coli (1996), FEBS Lett., 378, 37-42.
[DæSouza 1995] DæSouza, E.D.A.; Grace, K.; Sangar, D.V.; Rowlands, D.J.; Clarke, B.E. In vitro cleavage of hepatitis C virus polyprotein substrates by purified recombinant NS3 protease (1995), J. Gen. Virol., 76, 1729-1736.
[Liu 2004] Liu, Y.; Stoll, V.S.; Richardson, P.L.; Saldivar, A.; Klaus, J.L.; Molla, A.; Kohlbrenner, W.; Kati, W.M. Hepatitis C NS3 protease inhibition by peptidyl-alpha-ketoamide inhibitors: kinetic mechanism and structure (2004), Arch. Biochem. Biophys., 421, 207-216.
[Butkiewicz 2000] Butkiewicz, N.J.; Yao, N.; Wright-Minogue, J.; Zhang, R.; Ramanathan, L.; Lau, J.Y.; Hong, Z.; Dasmahapatra, B. Hepatitis C NS3 protease: restoration of NS4A cofactor activity by N-biotinylation of mutated NS4A using synthetic peptides (2000), Biochem. Biophys. Res. Commun., 267, 278-282.
[Hwang 2000] Hwang, J.; Fauzi, H.; Fukuda, K.; Sekiya, S.; Kakiuchi, N.; Shimotohno, K.; Taira, K.; Kusakabe, I.; Nishikawa, S. The RNA aptamer-binding site of hepatitis C virus NS3 protease (2000), Biochem. Biophys. Res. Commun., 279, 557-562.
[Kasai 2001] Kasai, N.; Tsumoto, K.; Niwa, S.; Misawa, S.; Ueno, T.; Hayashi, H.; Kumagai, I. Inhibition of the Hepatitis C Virus NS3 Protease Activity by Fv Fragment of Antibody 8D4 (2001), Biochem. Biophys. Res. Commun., 281, 416-424.
[Ingallinella 2000] Ingallinella, P.; Bianchi, E.; Ingenito, R.; Koch, U.; Steinkühler, C.; Altamura, S.; Pessi, A. Optimization of the P'-region of peptide inhibitors of hepatitis C virus NS3/4A protease (2000), Biochemistry, 39, 12898-12906.
[Narjes 2000] Narjes, F.; Brunetti, M.; Colarusso, S.; Gerlach, B.; Koch, U.; Biasiol, G.; Fattori, D.; de Francesco, R.; Matassa, V.G.; Steinkuhler, C. alpha-Ketoacids are potent slow binding inhibitors of the hepatitis C virus NS3 protease (2000), Biochemistry, 39, 1849-1861.
[Koch 2001] Koch, U.; Biasiol, G.; Brunetti, M.; Fattori, D.; Pallaoro, M.; Steinkühler, C. Role of charged residues in the catalytic mechanism of hepatitis C virus NS3 protease: electrostatic precollision guidance and transition-state stabilization (2001), Biochemistry, 40, 631-640.
[Ingallinella 2002] Ingallinella, P.; Fattori, D.; Altamura, S.; Steinkuhler, C.; Koch, U.; Cicero, D.; Bazzo, R.; Cortese, R.; Bianchi, E.; Pessi, A. Prime site binding inhibitors of a serine protease: NS3/4A of hepatitis C virus (2002), Biochemistry, 41, 5483-5492.
[Liu 2003] Liu, Y.; Saldivar, A.; Bess, J.; Solomon, L.; Chen, C.M.; Tripathi, R.; Barrett, L.; Richardson, P.L.; Molla, A.; Kohlbrenner, W.; Kati, W. Investigating the origin of the slow-binding inhibition of HCV NS3 serine protease by a novel substrate based inhibitor (2003), Biochemistry, 42, 8862-8869.
[Priestley 2002] Priestley, E.S.; De Lucca, I.; Ghavimi, B.; Erickson-Viitanen, S.; Decicco, C.P. P1 Phenethyl peptide boronic acid inhibitors of HCV NS3 protease (2002), Bioorg. Med. Chem. Lett., 12, 3199-3202.
[Archer 2002] Archer, S.J.; Camac, D.M.; Wu, Z.J.; Farrow, N.A.; Domaille, P.J.; Wasserman, Z.R.; Bukhtiyarova, M.; Rizzo, C.; Jagannathan, S.; Mersinger, L.J.; Kettner, C.A. Hepatitis C virus NS3 protease requires its NS4A cofactor peptide for optimal binding of a boronic acid inhibitor as shown by NMR (2002), Chem. Biol., 9, 79-92.
[Mak 2001] Mak, P.; Palant, O.; Labonte, P.; Plotch, S. Reconstitution of hepatitis C virus protease activities in yeast (2001), FEBS Lett., 503, 13-18.
[Di Marco 2000] Di Marco, S.; Rizzi, M.; Volpari, C.; Walsh, M.A.; Narjes, F.; Colarusso, S.; De Francesco, R.; Matassa, V.G.; Sollazzo, M. Inhibition of the hepatitis C virus NS3/4A protease. The crystal structures of two protease-inhibitor complexes (2000), J. Biol. Chem., 275, 7152-7157.
[Richer 2004] Richer, M.J.; Juliano, L.; Hashimoto, C.; Jean, F. Serpin mechanism of hepatitis C virus nonstructural 3 (NS3) protease inhibition: induced fit as a mechanism for narrow specificity (2004), J. Biol. Chem., 279, 10222-10227.
[Colarusso 2003] Colarusso, S.; Koch, U.; Gerlach, B.; Steinkuhler, C.; De Francesco, R.; Altamura, S.; Matassa, V.G.; Narjes, F. Phenethyl amides as novel noncovalent inhibitors of hepatitis C virus NS3/4A protease: discovery, initial SAR, and molecular modeling (2003), J. Med. Chem., 46, 345-348.
[Wyss 2004] Wyss, D.F.; Arasappan, A.; Senior, M.M.; Wang, Y.S.; Beyer, B.M.; Njoroge, F.G.; McCoy, M.A. Non-peptidic small-molecule inhibitors of the single-chain hepatitis C virus NS3 protease/NS4A cofactor complex discovered by structure-based NMR screening (2004), J. Med. Chem., 47, 2486-2498.
[Rancourt 2004] Rancourt, J.; Cameron, D.R.; Gorys, V.; Lamarre, D.; Poirier, M.; Thibeault, D.; Llinas-Brunet, M. Peptide-based inhibitors of the hepatitis C virus NS3 protease: structure-activity relationship at the C-terminal position (2004), J. Med. Chem., 47, 2511-2522.
[McCoy 2001] McCoy, M.A.; Senior, M.M.; Gesell, J.J.; Ramanathan, L.; Wyss, D.F. Solution structure and dynamics of the single-chain hepatitis C virus NS3 protease NS4A cofactor complex (2001), J. Mol. Biol., 305, 1099-1110.
[Poupart 2001] Poupart, M.A.; Cameron, D.R.; Chabot, C.; Ghiro, E.; Goudreau, N.; Goulet, S.; Poirier, M.; Tsantrizos, Y.S. Solid-phase synthesis of peptidomimetic inhibitors for the hepatitis C virus NS3 protease (2001), J. Org. Chem., 66, 4743-4751.
[Slater 2003] Slater, M.J.; Amphlett, E.M.; Andrews, D.M.; Bamborough, P.; Carey, S.J.; Johnson, M.R.; Jones, P.S.; Mills, G.; Parry, N.R.; Somers, D.O.N.; Stewart, A.J.; Skarzynski, T. Pyrrolidine-5,5-trans-lactams. 4. Incorporation of a P3/P4 urea leads to potent intracellular inhibitors of hepatitis C virus NS3/4A protease (2003), Org. Lett., 5, 4627-4630.
[Poliakov 2002] Poliakov, A.; Hubatsch, I.; Shuman, C.F.; Stenberg, G.; Danielson, U.H. Expression and purification of recombinant full-length NS3 protease-helicase from a new variant of hepatitis C virus (2002), Protein Expr. Purif., 25, 363-371.
[Casbarra 2002] Casbarra, A.; Piaz, F.D.; Ingallinella, P.; Orru, S.; Pucci, P.; Pessi, A.; Bianchi, E. The effect of prime-site occupancy on the hepatitis C virus NS3 protease structure (2002), Protein Sci., 11, 2102-2112.
[Beyer 2001] Beyer, B.M.; Zhang, R.; Hong, Z.; Madison, V.; Malcolm, B.A. Effect of naturally occurring active site mutations on hepatitis C virus NS3 protease specificity (2001), Proteins Struct. Funct. Genet., 43, 82-88.
[Pacini 2004] Pacini, L.; Bartholomew, L.; Vitelli, A.; Migliaccio, G. Reporter substrates for assessing the activity of the hepatitis C virus NS3-4A serine protease in living cells (2004), Anal. Biochem., 331, 46-59.
[Hamill 2005] Hamill, P.; Jean, F. Enzymatic characterization of membrane-associated hepatitis C virus NS3-4A heterocomplex serine protease activity expressed in human cells (2005), Biochemistry, 44, 6586-6596.
[Tong 2006] Tong, X.; Guo, Z.; Wright-Minogue, J.; Xia, E.; Prongay, A.; Madison, V.; Qiu, P.; Venkatraman, S.; Velazquez, F.; Njoroge, F.G.; Malcolm, B.A. Impact of naturally occurring variants of HCV protease on the binding of different classes of protease inhibitors (2006), Biochemistry, 45, 1353-1361.
[Poliakov 2004] Poliakov, A.; Johansson, A.; Akerblom, E.; Oscarsson, K.; Samuelsson, B.; Hallberg, A.; Danielson, U.H. Structure-activity relationships for the selectivity of hepatitis C virus NS3 protease inhibitors (2004), Biochim. Biophys. Acta, 1672, 51-59.
[Johansson 2003] Johansson, A.; Poliakov, A.; Akerblom, E.; Wiklund, K.; Lindeberg, G.; Winiwater, S.; Danielson, U.H.; Samuelsson, B.; Hallberg, A. Acyl sulfonamides as potent protease inhibitors of the hepatitis C virus full-length NS3 (protease-helicase/NTPase): a comparative study of different C-terminals (2003), Bioorg. Med. Chem., 11, 2551-2568.
[Venkatraman 2006] Venkatraman, S.; Njoroge, F.G.; Wu, W.; Girijavallabhan, V.; Prongay, A.J.; Butkiewicz, N.; Pichardo, J. Novel inhibitors of hepatitis C NS3-NS4A serine protease derived from 2-aza-bicyclo[2.2.1]heptane-3-carboxylic acid (2006), Bioorg. Med. Chem. Lett., 16, 1628-1632.
[Lin 2005] Lin, C.; Gates, C.A.; Rao, B.G.; Brennan, D.L.; Fulghum, J.R.; Luong, Y.P.; Frantz, J.D.; Lin, K.; Ma, S.; Wei, Y.Y.; Perni, R.B.; Kwong, A.D. In vitro studies of cross-resistance mutations against two hepatitis C virus serine protease inhibitors, VX-950 and BILN 2061 (2005), J. Biol. Chem., 280, 36784-36791.
[Bailey 2004] Bailey, M.D.; Halmos, T.; Goudreau, N.; Lescop, E.; Llinas-Brunet, M. Novel azapeptide inhibitors of hepatitis C virus serine protease (2004), J. Med. Chem., 47, 3788-3799.
[Llinas-Brunet 2004] Llinas-Brunet, M.; Bailey, M.D.; Ghiro, E.; Gorys, V.; Halmos, T.; Poirier, M.; Rancourt, J.; Goudreau, N. A systematic approach to the optimization of substrate-based inhibitors of the hepatitis C virus NS3 protease: discovery of potent and specific tripeptide inhibitors (2004), J. Med. Chem., 47, 6584-6594.
[Chen 2006a] Chen, K.X.; Njoroge, F.G.; Pichardo, J.; Prongay, A.; Butkiewicz, N.; Yao, N.; Madison, V.; Girijavallabhan, V. Potent 7-hydroxy-1,2,3,4-tetrahydroisoquinoline-3-carboxylic acid-based macrocyclic inhibitors of hepatitis C virus NS3 protease (2006), J. Med. Chem., 49, 567-574.
[Chen 2006b] Chen, K.X.; Njoroge, F.G.; Arasappan, A.; Venkatraman, S.; Vibulbhan, B.; Yang, W.; Parekh, T.N.; Pichardo, J.; Prongay, A.; Cheng, K.C.; Butkiewicz, N.; Yao, N.; Madison, V.; Girijavallabhan, V. Novel potent hepatitis C virus NS3 serine protease inhibitors derived from proline-based macrocycles (2006), J. Med. Chem., 49, 995-1005.
[Goudreau 2004] Goudreau, N.; Brochu, C.; Cameron, D.R.; Duceppe, J.S.; Faucher, A.M.; Ferland, J.M.; Grand-Maitre, C.; Poirier, M.; Simoneau, B.; Tsantrizos, Y.S. Potent inhibitors of the hepatitis C virus NS3 protease: design and synthesis of macrocyclic substrate-based beta-strand mimics (2004), J. Org. Chem., 69, 6185-6201.
[Li 2005] Li, X.D.; Sun, L.; Seth, R.B.; Pineda, G.; Chen, Z.J. Hepatitis C virus protease NS3/4A cleaves mitochondrial antiviral signaling protein off the mitochondria to evade innate immunity (2005), Proc. Natl. Acad. Sci. USA, 102, 17717-17722.
[Soderholm 2006] Soderholm, J.; Sallberg, M. A complete mutational fitness map of the hepatitis C virus nonstructural 3 protease: Relation to recognition by cytotoxic T lymphocytes (2006), J. Infect. Dis., 194, 1724-1728.
[Tedbury 2007] Tedbury, P.R.; Harris, M. Characterisation of the role of zinc in the hepatitis C virus NS2/3 auto-cleavage and NS3 protease activities (2007), J. Mol. Biol., 366, 1652-1660.
[Zuo 2007] Zuo, G.; Li, Z.; Chen, L.; Xu, X. Activity of compounds from Chinese herbal medicine Rhodiola kirilowii (Regel) Maxim against HCV NS3 serine protease (2007), Antiviral Res., 76, 86-92.
[Li 2007] Li, X.; Zhang, W.; Qiao, X.; Xu, X. Prediction of binding for a kind of non-peptic HCV NS3 serine protease inhibitors from plants by molecular docking and MM-PBSA method (2007), Bioorg. Med. Chem., 15, 220-226.
[Chen 2008] Chen, K.X.; Vibulbhan, B.; Yang, W.; Cheng, K.C.; Liu, R.; Pichardo, J.; Butkiewicz, N.; Njoroge, F.G. Potent and selective small molecule NS3 serine protease inhibitors of Hepatitis C virus with dichlorocyclopropylproline as P2 residue (2008), Bioorg. Med. Chem., 16, 1874-1883.
[De Francesco 2007] De Francesco, R.; Carfi, A. Advances in the development of new therapeutic agents targeting the NS3-4A serine protease or the NS5B RNA-dependent RNA polymerase of the hepatitis C virus (2007), Adv. Drug Deliv. Rev., 59, 1242-1262.
[Konstantinidis 2007] Konstantinidis, A.K.; Richardson, P.L.; Kurtz, K.A.; Tripathi, R.; Chen, C.M.; Huang, P.; Randolph, J.; Towne, D.; Donnelly, J.; Warrior, U.; Middleton, T.; Kati, W.M. Longer wavelength fluorescence resonance energy transfer depsipeptide substrates for hepatitis C virus NS3 protease (2007), Anal. Biochem., 368, 156-167.
[Zhou 2008] Zhou, Y.; Bartels, D.J.; Hanzelka, B.L.; Mueh, U.; Wei, Y.; Chu, H.M.; Tigges, A.M.; Brennan, D.L.; Rao, B.G.; Swenson, L.; Kwong, A.D.; Lin, C. Phenotypic characterization of resistant Val36 variants of hepatitis C virus NS3-4A serine protease (2008), Antimicrob. Agents Chemother., 52, 110-120.
[Johansson 2006] Johansson, P.O.; Baeck, M.; Kvarnstroem, I.; Jansson, K.; Vrang, L.; Hamelink, E.; Hallberg, A.; Rosenquist, A.; Samuelsson, B. Potent inhibitors of the hepatitis C virus NS3 protease: use of a novel P2 cyclopentane-derived template (2006), Bioorg. Med. Chem., 14, 5136-5151.
[Baeck 2007] Baeck, M.; Johansson, P.O.; Wangsell, F.; Thorstensson, F.; Kvarnstroem, I.; Ayesa, S.; Waehling, H.; Pelcman, M.; Jansson, K.; Lindstroem, S.; Wallberg, H.; Classon, B.; Rydergard, C.; Vrang, L.; Hamelink, E.; Hallberg, A.; Rosenquist, S.; Samuelsson, B. Novel potent macrocyclic inhibitors of the hepatitis C virus NS3 protease: use of cyclopentane and cyclopentene P2-motifs (2007), Bioorg. Med. Chem., 15, 7184-7202.
[Thorstensson 2007] Thorstensson, F.; Wangsell, F.; Kvarnstroem, I.; Vrang, L.; Hamelink, E.; Jansson, K.; Hallberg, A.; Rosenquist, S.; Samuelsson, B. Synthesis of novel potent hepatitis C virus NS3 protease inhibitors: discovery of 4-hydroxy-cyclopent-2-ene-1,2-dicarboxylic acid as a N-acyl-L-hydroxyproline bioisostere (2007), Bioorg. Med. Chem., 15, 827-838.
[Arasappan 2006] Arasappan, A.; Njoroge, F.G.; Chen, K.X.; Venkatraman, S.; Parekh, T.N.; Gu, H.; Pichardo, J.; Butkiewicz, N.; Prongay, A.; Madison, V.; Girijavallabhan, V. P2-P4 macrocyclic inhibitors of hepatitis C virus NS3-4A serine protease (2006), Bioorg. Med. Chem. Lett., 16, 3960-3965.
[Venkatraman 2007] Venkatraman, S.; Njoroge, F.G. Macrocyclic inhibitors of HCV NS3-4A protease: design and structure activity relationship (2007), Curr. Top. Med. Chem., 7, 1290-1301.
[Johnson 2007] Johnson, C.L.; Owen, D.M.; Gale, M. Functional and therapeutic analysis of hepatitis C virus NS3.4A protease control of antiviral immune defense (2007), J. Biol. Chem., 282, 10792-10803.
[Zhou 2007] Zhou, Y.; Mueh, U.; Hanzelka, B.L.; Bartels, D.J.; Wei, Y.; Rao, B.G.; Brennan, D.L.; Tigges, A.M.; Swenson, L.; Kwong, A.D.; Lin, C. Phenotypic and structural analyses of hepatitis C virus NS3 protease Arg155 variants: sensitivity to telaprevir (VX-950) and interferon alpha (2007), J. Biol. Chem., 282, 22619-22628.
[Poliakov 2007] Poliakov, A.; Sandstroem, A.; Akerblom, E.; Danielson, U.H. Mechanistic studies of electrophilic protease inhibitors of full length hepatic C virus (HCV) NS3 (2007), J. Enzyme Inhib. Med. Chem., 22, 191-199.
[Breiman 2006] Breiman, A.; Vitour, D.; Vilasco, M.; Ottone, C.; Molina, S.; Pichard, L.; Fournier, C.; Delgrange, D.; Charneau, P.; Duverlie, G.; Wychowski, C.; Maurel, P.; Meurs, E.F. A hepatitis C virus (HCV) NS3/4A protease-dependent strategy for the identification and purification of HCV-infected cells (2006), J. Gen. Virol., 87, 3587-3598.
[Rosales-Leon 2007] Rosales-Leon, L.; Ortega-Lule, G.; Ruiz-Ordaz, B. Analysis of the domain interactions between the protease and helicase of NS3 in dengue and hepatitis C virus (2007), J. Mol. Graph. Model., 25, 585-594.
[Cheng 2006] Cheng, G.; Zhong, J.; Chisari, F.V. Inhibition of dsRNA-induced signaling in hepatitis C virus-infected cells by NS3 protease-dependent and -independent mechanisms (2006), Proc. Natl. Acad. Sci. USA, 103, 8499-8504.
[Oliva 2007] Oliva, C.; Rodriguez, A.; Gonzalez, M.; Yang, W. A quantum mechanics/molecular mechanics study of the reaction mechanism of the hepatitis C virus NS3 protease with the NS5A/5B substrate (2007), Proteins, 66, 444-455.
[Cubero 2008] Cubero, M.; Esteban, J.I.; Otero, T.; Sauleda, S.; Bes, M.; Esteban, R.; Guardia, J.; Quer, J. Naturally occurring NS3-protease-inhibitor resistant mutant A156T in the liver of an untreated chronic hepatitis C patient (2008), Virology, 370, 237-245.
[Franco 2008] Franco, S.; Clotet, B.; Martinez, M.A. A wide range of NS3/4A protease catalytic efficiencies in HCV-infected individuals (2008), Virus Res., 131, 260-270.
[Lin 2009] Lin, T.I.; Lenz, O.; Fanning, G.; Verbinnen, T.; Delouvroy, F.; Scholliers, A.; Vermeiren, K.; Rosenquist, A.; Edlund, M.; Samuelsson, B.; Vrang, L.; de Kock, H.; Wigerinck, P.; Raboisson, P.; Simmen, K. In vitro activity and preclinical profile of TMC435350, a potent hepatitis C virus protease inhibitor (2009), Antimicrob. Agents Chemother., 53, 1377-1385.
[Helbig 2008] Helbig, K.J.; Yip, E.; McCartney, E.M.; Eyre, N.S.; Beard, M.R. A screening method for identifying disruptions in interferon signaling reveals HCV NS3/4a disrupts Stat-1 phosphorylation (2008), Antiviral Res., 77, 169-176.
[Dansako 2009] Dansako, H.; Ikeda, M.; Ariumi, Y.; Wakita, T.; Kato, N. Double-stranded RNA-induced interferon-beta and inflammatory cytokine production modulated by hepatitis C virus serine proteases derived from patients with hepatic diseases (2009), Arch. Virol., 154, 801-810.
[Bogen 2008] Bogen, S.; Arasappan, A.; Pan, W.; Ruan, S.; Padilla, A.; Saksena, A.K.; Girijavallabhan, V.; Njoroge, F.G. Hepatitis C virus NS3-4A serine protease inhibitors: SAR of new P1 derivatives of SCH 503034 (2008), Bioorg. Med. Chem. Lett., 18, 4219-4223.
[Raboisson 2008] Raboisson, P.; Lin, T.I.; Kock, H.; Vendeville, S.; Vreken, W.V.; McGowan, D.; Tahri, A.; Hu, L.; Lenz, O.; Delouvroy, F.; Surleraux, D.; Wigerinck, P.; Nilsson, M.; Rosenquist, S.; Samuelsson, B.; Simmen, K. Discovery of novel potent and selective dipeptide hepatitis C virus NS3/4A serine protease inhibitors (2008), Bioorg. Med. Chem. Lett., 18, 5095-5100.
[Avolio 2009] Avolio, S.; Robertson, K.; Hernando, J.I.; DiMuzio, J.; Summa, V. Inhibitors of hepatitis C virus NS3/4A: alpha-ketoamide based macrocyclic inhibitors (2009), Bioorg. Med. Chem. Lett., 19, 2295-2298.
[Rebsamen 2008] Rebsamen, M.; Meylan, E.; Curran, J.; Tschopp, J. The antiviral adaptor proteins Cardif and Trif are processed and inactivated by caspases (2008), Cell Death Differ., 15, 1804-1811.
[Mederacke 2009] Mederacke, I.; Wedemeyer, H.; Manns, M.P. Boceprevir, an NS3 serine protease inhibitor of hepatitis C virus, for the treatment of HCV infection (2009), Curr. Opin. Investig. Drugs, 10, 181-189.
[El Hefnawi 2009] El Hefnawi, M.M.; El Behaidy, W.H.; Youssif, A.A.; Ghalwash, A.Z.; El Housseiny, L.A.; Zada, S. Natural genetic engineering of hepatitis C virus NS5A for immune system counterattack (2009), Ann. N. Y. Acad. Sci., 1178, 173-185.
[Lenz 2010] Lenz, O.; Verbinnen, T.; Lin, T.I.; Vijgen, L.; Cummings, M.D.; Lindberg, J.; Berke, J.M.; Dehertogh, P.; Fransen, E.; Scholliers, A.; Vermeiren, K.; Ivens, T.; Raboisson, P.; Edlund, M.; Storm, S.; Vrang, L.; de Kock, H.; Fanning, G.C.; Simmen, K.A. In vitro resistance profile of the hepatitis C virus NS3/4A protease inhibitor TMC435 (2010), Antimicrob. Agents Chemother., 54, 1878-1887.
[Liverton 2010] Liverton, N.J.; Carroll, S.S.; Dimuzio, J.; Fandozzi, C.; Graham, D.J.; Hazuda, D.; Holloway, M.K.; Ludmerer, S.W.; McCauley, J.A.; McIntyre, C.J.; Olsen, D.B.; Rudd, M.T.; Stahlhut, M.; Vacca, J.P. MK-7009, a potent and selective inhibitor of hepatitis C virus NS3/4A protease (2010), Antimicrob. Agents Chemother., 54, 305-311.
[Salloum 2010] Salloum, S.; Kluge, S.F.; Kim, A.Y.; Roggendorf, M.; Timm, J. The resistance mutation R155K in the NS3/4A protease of hepatitis C virus also lead the virus to escape from HLA-A*68-restricted CD8 T cells (2010), Antiviral Res., 87, 272-275.
[Wang 2010] Wang, L.; Fu, Q.; Dong, Y.; Zhou, Y.; Jia, S.; Du, J.; Zhao, F.; Wang, Y.; Wang, X.; Peng, J.; Yang, S.; Zhan, L. Bioluminescence imaging of Hepatitis C virus NS3/4A serine protease activity in cells and living animals (2010), Antiviral Res., 87, 50-56.
[Peres-da-Silva 2010] Peres-da-Silva, A.; de Almeida, A.J.; Lampe, E. Mutations in hepatitis C virus NS3 protease domain associated with resistance to specific protease inhibitors in antiviral therapy naive patients (2010), Arch. Virol., 155, 807-811.
[Massariol 2010] Massariol, M.J.; Zhao, S.; Marquis, M.; Thibeault, D.; White, P.W. Protease and helicase activities of hepatitis C virus genotype 4, 5, and 6 NS3-NS4A proteins (2010), Biochem. Biophys. Res. Commun., 391, 692-697.
[Thibeault 2009] Thibeault, D.; Massariol, M.J.; Zhao, S.; Welchner, E.; Goudreau, N.; Gingras, R.; Llinas-Brunet, M.; White, P.W. Use of the fused NS4A peptide-NS3 protease domain to study the importance of the helicase domain for protease inhibitor binding to hepatitis C virus NS3-NS4A (2009), Biochemistry, 48, 744-753.
[McCauley 2010] McCauley, J.A.; McIntyre, C.J.; Rudd, M.T.; Nguyen, K.T.; Romano, J.J.; Butcher, J.W.; Gilbert, K.F.; Bush, K.J.; Holloway, M.K.; Swestock, J.; Wan, B.L.; Carroll, S.S.; DiMuzio, J.M.; Graham, D.J.; Ludmerer, S.W.; Mao, S.S.; Stahlhut, M.W.; Fandozzi, C.M.; Trainor, N.; Olsen, D.B.; Vacca, J.P.; Liverton, N.J. Discovery of vaniprevir (MK-7009), a macrocyclic hepatitis C virus NS3/4a protease inhibitor (2010), J. Med. Chem., 53, 2443-2463.
[Lemm 2010] Lemm, J.A.; OBoyle, D.; Liu, M.; Nower, P.T.; Colonno, R.; Deshpande, M.S.; Snyder, L.B.; Martin, S.W.; St Laurent, D.R.; Serrano-Wu, M.H.; Romine, J.L.; Meanwell, N.A.; Gao, M. Identification of hepatitis C virus NS5A inhibitors (2010), J. Virol., 84, 482-491.
[Martin 2011] Martin, M.M.; Condotta, S.A.; Fenn, J.; Olmstead, A.D.; Jean, F. In-cell selectivity profiling of membrane-anchored and replicase-associated hepatitis C virus NS3-4A protease reveals a common, stringent substrate recognition profile (2011), Biol. Chem., 392, 927-935.
[Nilsson 2010] Nilsson, M.; Belfrage, A.K.; Lindstroem, S.; Waehling, H.; Lindquist, C.; Ayesa, S.; Kahnberg, P.; Pelcman, M.; Benkestock, K.; Agback, T.; Vrang, L.; Terelius, Y.; Wikstroem, K.; Hamelink, E.; Rydergard, C.; Edlund, M.; Eneroth, A.; Raboisson, P.; Lin, T.I.; de Kock, H.; Wigerinck, P.; Simmen, K.; , S. Synthesis and SAR of potent inhibitors of the Hepatitis C virus NS3/4A protease: exploration of P2 quinazoline substituents (2010), Bioorg. Med. Chem. Lett., 20, 4004-4011.
[Clarke 2011] Clarke, M.O.; Chen, X.; Cho, A.; Delaney, W.E.; Doerffler, E.; Fardis, M.; Ji, M.; Mertzman, M.; Pakdaman, R.; Pyun, H.J.; Rowe, T.; Yang, C.Y.; Sheng, X.C.; Kim, C.U. Novel, potent, and orally bioavailable phosphinic acid inhibitors of the hepatitis C virus NS3 protease (2011), Bioorg. Med. Chem. Lett., 21, 3568-3572.
[Bogen 2010] Bogen, S.L.; Arasappan, A.; Velazquez, F.; Blackman, M.; Huelgas, R.; Pan, W.; Siegel, E.; Nair, L.G.; Venkatraman, S.; Guo, Z.; Doll, R.; Shih, N.Y.; Njoroge, F.G. Discovery of potent sulfonamide P4-capped ketoamide second generation inhibitors of hepatitis C virus NS3 serine protease with favorable pharmacokinetic profiles in preclinical species (2010), Bioorg. Med. Chem., 18, 1854-1865.
[Abian 2010] Abian, O.; Vega, S.; Neira, J.L.; Velazquez-Campoy, A. Conformational stability of hepatitis C virus NS3 protease (2010), Biophys. J., 99, 3811-3820.
[Liu 2011] Liu, Y.H.; Ramanathan, L.; Malcolm, B.; Njoroge, G.; Chan, T.Y.; Pramanik, B.N. Screening and rank ordering of reversible mechanism-based inhibitors of hepatitis C virus NS3 protease using electrospray ionization mass spectrometry (2011), J. Mass Spectrom., 46, 764-771.
[Geitmann 2011] Geitmann, M.; Dahl, G.; Danielson, U.H. Mechanistic and kinetic characterization of hepatitis C virus NS3 protein interactions with NS4A and protease inhibitors (2011), J. Mol. Recognit., 24, 60-70.
[Aparicio 2011] Aparicio, E.; Franco, S.; Parera, M.; Andres, C.; Tural, C.; Clotet, B.; Martinez, M.A. Complexity and catalytic efficiency of hepatitis C virus (HCV) NS3 and NS4A protease quasispecies influence responsiveness to treatment with pegylated interferon plus ribavirin in HCV/HIV-coinfected patients (2011), J. Virol., 85, 5961-5969.
[Romano 2011] Romano, K.P.; Laine, J.M.; Deveau, L.M.; Cao, H.; Massi, F.; Schiffer, C.A. Molecular mechanisms of viral and host cell substrate recognition by hepatitis C virus NS3/4A protease (2011), J. Virol., 85, 6106-6116.
[Jiang 2013] Jiang, M.; Mani, N.; Lin, C.; Ardzinski, A.; Nelson, M.; Reagan, D.; Bartels, D.; Zhou, Y.; Nicolas, O.; Rao, B.G.; Mueh, U.; Hanzelka, B.; Tigges, A.; Rijnbrand, R.; Kieffer, T.L. In vitro phenotypic characterization of hepatitis C virus NS3 protease variants observed in clinical studies of telaprevir (2013), Antimicrob. Agents Chemother., 57, 6236-6245.
[Bondada 2013] Bondada, L.; Rondla, R.; Pradere, U.; Liu, P.; Li, C.; Bobeck, D.; McBrayer, T.; Tharnish, P.; Courcambeck, J.; Halfon, P.; Whitaker, T.; Amblard, F.; Coats, S.J.; Schinazi, R.F. Azetidines and spiro azetidines as novel P2 units in hepatitis C virus NS3 protease inhibitors (2013), Bioorg. Med. Chem. Lett., 23, 6325-6330.
[Parsy 2014] Parsy, C.; Alexandre, F.R.; Brandt, G.; Caillet, C.; Cappelle, S.; Chaves, D.; Convard, T.; Derock, M.; Gloux, D.; Griffon, Y.; Lallos, L.; Leroy, F.; Liuzzi, M.; Loi, A.G.; Moulat, L.; Musiu, C.; Rahali, H.; Roques, V.; Seifer, M.; Standring, D.; Surleraux, D. Structure-based design of a novel series of azetidine inhibitors of the hepatitis C virus NS3/4A serine protease (2014), Bioorg. Med. Chem. Lett., 24, 4444-4449.
[Kirschberg 2014] Kirschberg, T.A.; Squires, N.H.; Yang, H.; Corsa, A.C.; Tian, Y.; Tirunagari, N.; Sheng, X.C.; Kim, C.U. Novel, sulfonamide linked inhibitors of the hepatitis C virus NS3 protease (2014), Bioorg. Med. Chem. Lett., 24, 969-972.
[Ding 2012] Ding, Q.; Huang, B.; Lu, J.; Liu, Y.J.; Zhong, J. Hepatitis C virus NS3/4A protease blocks IL-28 production (2012), Eur. J. Immunol., 42, 2374-2382.
[Morikawa 2014] Morikawa, K.; Gouttenoire, J.; Hernandez, C.; Dao Thi, V.L.; Tran, H.T.; Lange, C.M.; Dill, M.T.; Heim, M.H.; Donze, O.; Penin, F.; Quadroni, M.; Moradpour, D. Quantitative proteomics identifies the membrane-associated peroxidase GPx8 as a cellular substrate of the hepatitis C virus NS3-4A protease (2014), Hepatology, 59, 423-433.
[Rimmert 2014] Rimmert, B.; Sabet, S.; Ackad, E.; Yousef, M.S. A 3D structural model and dynamics of hepatitis C virus NS3/4A protease (genotype 4a, strain ED43) suggest conformational instability of the catalytic triad: implications in catalysis and drug resistivity (2014), J. Biomol. Struct. Dyn., 32, 950-958.
[Meeprasert 2014] Meeprasert, A.; Hannongbua, S.; Rungrotmongkol, T. Key binding and susceptibility of NS3/4A serine protease inhibitors against hepatitis C virus (2014), J. Chem. Inf. Model., 54, 1208-1217.
[Brenndoerfer 2014] Brenndoerfer, E.D.; Brass, A.; Karthe, J.; Ahlen, G.; Bode, J.G.; Saellberg, M. Cleavage of the T cell protein tyrosine phosphatase by the hepatitis C virus nonstructural 3/4A protease induces a Th1 to Th2 shift reversible by ribavirin therapy (2014), J. Immunol., 192, 1671-1680.
[LaPlante 2014] LaPlante, S.R.; Nar, H.; Lemke, C.T.; Jakalian, A.; Aubry, N.; Kawai, S.H. Ligand bioactive conformation plays a critical role in the design of drugs that target the hepatitis C virus NS3 protease (2014), J. Med. Chem., 57, 1777-1789.
[Lan 2014] Lan, H.Y.; Zhao, Y.; Yang, J.; Sun, M.N.; Lei, Y.F.; Yao, M.; Huang, X.J.; Zhang, J.M.; Xu, Z.K.; Lue, X.; Yin, W. Establishment of a novel triple-transgenic mouse: conditionally and liver-specifically expressing hepatitis C virus NS3/4A protease (2014), Mol. Biol. Rep., 41, 7349-7359.
[Abian 2013] Abian, O.; Vega, S.; Sancho, J.; Velazquez-Campoy, A. Allosteric inhibitors of the NS3 protease from the hepatitis C virus (2013), PLoS ONE, 8, e69773.
[Khanizadeh 2016] Khanizadeh, S.; Ravanshad, M.; Hosseini, S.; Davoodian, P.; Zadeh, A.; Sabahi, F.; Sarvari, J.; Khanlari, Z.; Hasani-Azad, M. The possible role of NS3 protease activity of hepatitis C virus on fibrogenesis and miR-122 expression in hepatic stellate cells (2016), Acta Virol., 60, 242-248 .
[Naeem 2017] Naeem, A.; Waheed, Y. Sequence analysis of hepatitis C virus nonstructural protein 3-4A serine protease and prediction of conserved B and T cell epitopes (2017), Biomed. Rep., 7, 563-566 .
[Belfrage 2016] Belfrage, A.K.; Abdurakhmanov, E.; Kerblom, E.; Brandt, P.; Oshalim, A.; Gising, J.; Skogh, A.; Neyts, J.; Danielson, U.H.; Sandstroem, A. Discovery of pyrazinone based compounds that potently inhibit the drug-resistant enzyme variant R155K of the hepatitis C virus NS3 protease (2016), Bioorg. Med. Chem., 24, 2603-2620 .
[Taylor 2019] Taylor, J.; Zipfel, S.; Ramey, K.; Vivian, R.; Schrier, A.; Karki, K.; Katana, A.; Kato, D.; Kobayashi, T.; Martinez, R.; Sangi, M.; Siegel, D.; Tran, C.; Yang, Z.; Zablocki, J.; Yang, C.; Wang, Y.; Wang, K.; Chan, K.; Barauskas, O.; Cheng, G.; Jin, D. Discovery of the pan-genotypic hepatitis C virus NS3/4A protease inhibitor voxilaprevir (GS-9857) A component of Vosevi (2019), Bioorg. Med. Chem. Lett., 29, 2428,2436 .
[Wei 2018] Wei, Y.; Yang, J.; Kishore Sakharkar, M.; Wang, X.; Liu, Q.; Du, J.; Zhang, J.J. Evaluating the inhibitory effect of eight compounds from Daphne papyracea against the NS3/4A protease of hepatitis C virus (2018), Nat. Prod. Res., 0, 1-4 .
[Dietz 2015] Dietz, J.; Lutz, T.; Knecht, G.; Gute, P.; Berkowski, C.; Lange, C.M.; Khaykin, P.; Stephan, C.; Brodt, H.R.; Herrmann, E.; Zeuzem, S.; Sarrazin, C. Evolution and function of the HCV NS3 protease in patients with acute hepatitis C and HIV coinfection (2015), Virology, 485, 213-222 .